Sucrose
organism not stated, Comparative Toxicogenomics Database, MeSH D013395

Sucrose affects the activity of protein:
- ADA (PMID 11583161)
